MEIS1: pathway-derived functional interactions
Reactome functional interaction network. Organism: Homo sapiens.

- MEIS1 acts on and is inhibited (-) by [activation, inhibition, same reaction] EGR2.
- MEIS1 acts on and is inhibited (-) by [activation, inhibition] HOXB3.
- MEIS1 is acted on by [expression control] CEBPB, TCF12.
- MEIS1 is functionally linked, without direction, to [same complex, same reaction, shared input] ASH2L, DPY30, H3-3A, H3C1, H3C15, H4C1, KDM6A, KMT2C, KMT2D, NCOA6, PAGR1, PAXIP1, POLR2A, POLR2B, POLR2C, POLR2D, POLR2E, POLR2F, POLR2G, POLR2H, POLR2I, POLR2J, POLR2K, POLR2L, RBBP5, WDR5.
- MEIS1 is functionally linked, without direction, to [same complex, shared input] HOXB1, PBX1, PKNOX1.
- MEIS1 is functionally linked, without direction, to [same reaction, shared input] EP300, NCOA3, RARA, RARG, RXRA.
- MEIS1 is functionally linked, without direction, to [same reaction] PIAS2.